Biosynthesis of albicidin in Xanthomonas albilineans

Organism: Xanthomonas albilineans (NCBI taxon 29447)
Biosynthetic class: NRPS, Type I; PKS
Locus: AJ586576.1
Annotation: completeness unknown, quality questionable.

Compounds
- albicidin: C44H38N6O12, 842.2548 Da; SMILES C/C(=C\C1=CC=C(C=C1)O)/C(=O)NC2=CC=C(C=C2)C(=O)N[C@@H](CC#N)C(=O)NC3=CC=C(C=C3)C(=O)NC4=C(C(=C(C=C4)C(=O)NC5=C(C(=C(C=C5)C(=O)O)O)OC)O)OC; bioactivity: antibacterial, antifungal; database ids pubchem:78322514, npatlas:NPA020027

Assembly line
Module Unk01 on albIV (NRPS type1): adenylation selecting asparagine

Genes, in cluster order
- albXVI (CAE52323.1): AlbXVI protein. predicted role: other
- albXV (CAE52324.1): putative carbamoyl transferase. predicted role: biosynthetic, additional; domains Carbam_trans_N
- albXIV (CAE52325.1): putative albicidin efflux pump. predicted role: transport
- albXIII (CAE52326.1): putative acyltransferase. predicted role: biosynthetic, additional; domains Abhydrolase_6, Peptidase_S9
- albXII (CAE52327.1): AlbXII protein
- albXI (CAE52328.1): putative esterase. predicted role: biosynthetic, additional; domains Abhydrolase_6
- albX (CAE52329.1): MbtH-like protein. predicted role: biosynthetic, additional
- albXVII (CAE52330.1): putative para-amino benzoate synthase. predicted role: biosynthetic, additional
- albXVIII (CAE52331.1): putative 4-amino-4-deoxychorismate lyase. domain order Aminotran_4
- albXIX (CAE52332.1): McbG-like protein. predicted role: other
- albXX (CAE52333.1): putative 4-hydroxybenzoate synthetase. predicted role: biosynthetic, additional; domains Chor_lyase
- albIX (CAE52334.1): non-ribosomal peptide synthase. predicted role: biosynthetic; domain order AMP-binding - PCP - Condensation_LCL - AMP-binding - PCP
- albVIII (CAE52335.1): SyrP-like protein. predicted role: biosynthetic, additional; domain order TauD
- albVII (CAE52336.1): putative 4-hydroxybenzoate CoA ligase. predicted role: biosynthetic, additional; domain order AMP-binding
- albVI (CAE52337.1): putative O-methyltransferase
- albV (CAE52338.1): AlbV protein. predicted role: other
- albI (CAE52339.1): Polyketide non-ribosomal peptide synthase. predicted role: biosynthetic; domain order CAL_domain - PKS_PP - PKS_KS(Trans-AT-KS) - Trans-AT_docking - PKS_DH2 - PKS_KR - cMT - PP-binding - PP-binding - PKS_KS(Trans-AT-KS) - Trans-AT_docking - PCP - Condensation_LCL - AMP-binding - PCP - Condensation_LCL - AMP-binding - PCP - Condensation_LCL - AMP-binding - PCP - Condensation_LCL
- albII (CAE52340.1): putative O-methyltransferase. predicted role: biosynthetic, additional
- albIII (CAE52341.1): ComA-like protein. predicted role: biosynthetic, additional
- albIV (CAE52342.1): non-ribosomal peptide synthase. predicted role: biosynthetic; domain order AMP-binding - PCP

References: PMID 15077674